MNXR178582: RXN4KF-51.c

Reaction: syn-CDP = (2E,6E,10E)-geranylgeranyl diphosphate
Not balanced or not checked.
Compounds:
- syn-CDP (MNXM683381; seedM:cpd28877)
- (2E,6E,10E)-geranylgeranyl diphosphate (MNXM728266; chebi:58756), C20H33O7P2, charge -3, SMILES CC(C)=CCC/C(C)=C/CC/C(C)=C/CC/C(C)=C/COP(=O)([O-])OP(=O)([O-])[O-]

The same reaction in each source database:
- ModelSEED rxn28865 (RXN4KF-51.c): 2 H+ + Geranylgeranyl diphosphate = syn-CDP
